Pathway figure: Determinants of interprofessional collaboration in surgery: A scoping review
Paper: Determinants of interprofessional collaboration in surgery: A scoping review. Else Agustina, et al. J Educ Health Promot. 2025;14(NA). PMC12448520, F2

Caption: Pathway of interprofessional collaboration (IPC)
